Negr1
Organism: Mus musculus
Protein name: Neuronal growth regulator 1

Receptors in cell-cell communication lists:
- Negr1 (Neuronal growth regulator 1): listed by Baccin 2020, CellChatDB v2, ConnectomeDB2025, NicheNet v1; NEGR signalling; cell-cell contact; KEGG: mmu04514; inferred from the human pair; membrane ligand; curators' verdict: correct; PMID 30956130
- Cntn1 (Contactin-1): listed by NicheNet v1; predicted